Reaction catalysed:
- taurine + 2-oxoglutarate = sulfoacetaldehyde + L-glutamate
Rhea reactions: taurine + 2-oxoglutarate = sulfoacetaldehyde + L-glutamate (RHEA:16353)

This is EC 2.6.1.55, taurine--2-oxoglutarate transaminase.
Other names: taurine--alpha-ketoglutarate aminotransferase; taurine aminotransferase; taurine--glutamate transaminase; taurine transaminase
Class: Transferases (EC 2.-.-.-) > Transferring nitrogenous groups (EC 2.6.-.-) > Transaminases (EC 2.6.1.-)
Comments:
- Also acts on D,L-3-amino-isobutanoate, beta-alanine and 3-aminopropanesulfonate.
- Involved in the microbial utilization of beta-alanine.
